Proposed model for the impact of CCL2 on HDL internalization and cholesterol efflux and regulatory mechanisms in HCAECs
CC-Chemokine Ligand 2 (CCL2) Suppresses High Density Lipoprotein (HDL) Internalization and Cholesterol Efflux via CC-Chemokine Receptor 2 (CCR2) Induction and p42/44 Mitogen-activated Protein Kinase (MAPK) Activation in Human Endothelial Cells . Run-Lu Sun, et al. J Biol Chem. 2016 Sep 9;291(37):19532-19544. PMC5016689, FIGURE 7

Proposed model for the impact of CCL2 on HDL internalization and cholesterol efflux and regulatory mechanisms in HCAECs. CCL2 binds to CCR2, activates p42/44 MAPK pathway, and leads to the suppression of HDL internalization and cholesterol efflux to HDL/apoA1. ApoA1, apolipoprotein AI.

Candidate Homo sapiens genes, from OCR of the figure and alias matching: CCL2, CCR3, CCR2, CCR5, APOA1
